alpha-Methyltyrosine
Mus musculus, Comparative Toxicogenomics Database, MeSH D019805

Effects on cell and tissue processes:
- alpha-Methyltyrosine affects the reaction [Cerulenin affects carnitine O-palmitoyltransferase activity], in Liver (PMID 15044358)
- alpha-Methyltyrosine affects the reaction [Cerulenin affects carnitine O-palmitoyltransferase activity], in Muscle, Skeletal (PMID 15044358)
- alpha-Methyltyrosine inhibits the reaction [Cerulenin affects temperature homeostasis] (PMID 15044358)
